Organism: Bos taurus
Type: enzyme
EC: 4.2.3.2
General function: Amino acid transport and metabolism
Specific function: Catalyzes the pyridoxal-phosphate-dependent breakdown of phosphoethanolamine, converting it to ammonia, inorganic phosphate and acetaldehyde.

## Associated metabolites
Pyridoxal 5'-phosphate

Protein: Alanine--glyoxylate aminotransferase 2-like 1 (gene AGXT2L1, UniProt Q5E9S4, BMDBP01366)